Pyruvate fermentation to lactate in Staphylococcus aureus (strain MW2)

Class: Fermentation

Sub-pathway: (S)-lactate from pyruvate
Step 1 of 1: L-lactate dehydrogenase 1, gene ldh1 (MW0217), UniProt P65257, EC 1.1.1.27
  (S)-lactate + NAD(+) = pyruvate + NADH + H(+) [RHEA:23444]
  Location: Cytoplasm
  Evidence for the pathway: by sequence model
Step 1 of 1: L-lactate dehydrogenase 2, gene ldh2 (MW2521), UniProt Q8NUM9, EC 1.1.1.27
  (S)-lactate + NAD(+) = pyruvate + NADH + H(+) [RHEA:23444]
  Location: Cytoplasm
  Evidence for the pathway: by sequence model
